BMP5
Organism: Homo sapiens
Protein name: Bone morphogenetic protein 5

Ligands in cell-cell communication lists:
1. BMP3 (Bone morphogenetic protein 3): listed by OmniPath ligrecextra; inhibition
2. CHRD (Chordin): listed by OmniPath ligrecextra; inhibition
3. GREM1 (Gremlin-1): listed by OmniPath ligrecextra; inhibition
4. GREM2 (Gremlin-2): listed by OmniPath ligrecextra; inhibition
5. LEFTY1 (Left-right determination factor 1): listed by OmniPath ligrecextra; inhibition
6. LEFTY2 (Left-right determination factor 2): listed by OmniPath ligrecextra; inhibition
7. NBL1 (Neuroblastoma suppressor of tumorigenicity 1): listed by OmniPath ligrecextra; inhibition
8. NOG (Noggin): listed by OmniPath ligrecextra; inhibition; PMID 11580864